Mezlocillin Drug Metabolism Action Pathway (PW145048)

Organism: Homo sapiens
Category: Drug Action

Compounds and other labels in the diagram:
Mezlocillin